Regulator: LSM-20934
Type: chemical
Organism: Homo sapiens
Identifier: CHEBI:109533

Targets:
LSM-20934 (chemical) down-regulates the activity of DRD2 by chemical inhibition. PMID 8301582
LSM-20934 (chemical) down-regulates the activity of DRD3 by chemical inhibition. PMID 8301582
LSM-20934 (chemical) down-regulates the activity of HTR1A by chemical inhibition. PMID 9760039